Class: enzyme

Ligands:
- [this target] activator 3 (activator, activation; pIC50 6.0; human; PMID 17099246)
- SRT1720 (activator, activation; pEC50 6.8; human; PMID 18046409)
- SRT2104 (activator, activation, selective; human; EC1.5 is 430nM.)
- compound 17 [PMID: 23570514] (inhibitor, inhibition; pIC50 8.2; human; PMID 23570514)
- selisistat (inhibitor, inhibition; pIC50 7.4; human; PMID 16354677)
- splitomicin (inhibitor, inhibition; pIC50 4.0; human; PMID 20041717)

Target: sirtuin 1
Family: Histone deacetylases (HDACs)
Genes: human SIRT1; mouse Sirt1; rat Sirt1